MNXR108733: 3-phospho-D-erythronate hydro-lyase

Reaction: 3-phospho-D-erythronic acid = 2-hydroxy-3-phosphonooxybut-3-enoic acid + H2O
Mass and charge balanced.
Compounds:
- 3-phospho-D-erythronic acid (MNXM10122; chebi:1656), C4H9O8P, charge 0, SMILES O=C(O)[C@H](O)[C@@H](CO)OP(=O)(O)O
- 2-hydroxy-3-phosphonooxybut-3-enoic acid (MNXM12665; chebi:8146), C4H7O7P, charge 0, SMILES C=C(OP(=O)(O)O)C(O)C(=O)O
- H2O (WATER; mnx:WATER), H2O, charge 0, SMILES [H]O[H]
EC numbers: 4.2.1.11 (phosphopyruvate hydratase)

The same reaction in each source database:
- KEGG R04206 (3-phospho-D-erythronate hydro-lyase): 3-Phospho-D-erythronate <=> Phosphoenol-4-deoxy-3-tetrulosonate + H2O
- ModelSEED rxn02936 (3-Phospho-D-erythronate hydro-lyase; R04206): 3-Phospho-D-erythronate = H2O + Phosphoenol-4-deoxy-3-tetrulosonate
